Depletion, Ectoplasmic specialization (ES)
Key event 2142, AOP-Wiki

Level of organisation: Cellular

Part of:
- Adverse Outcome Pathways diagram related to PBDEs associated male reproductive toxicity (AOP 476, as key event)